Pathway figure: Tau modulates Fyn kinase pathways in myelinating oligodendrocytes
Paper: Tau: A Signaling Hub Protein. Rebecca L. Mueller, et al. Front Mol Neurosci. 2021;14:647054. PMC8017207, F4
Candidate Homo sapiens genes, from OCR of the figure and alias matching: FYN, MBP

Caption: Tau modulates Fyn kinase pathways in myelinating oligodendrocytes. Myelination requires the outgrowth of oligodendrocyte processes and the formation of contact points between oligodendrocytes and axons. For this to occur, the mRNA of the myelin basic protein (MBP) needs to be targeted to those contact points. Tau acts as a scaffold protein linking Fyn kinase to the microtubule (MT) cytoskeleton of oligodendrocyte processes. Upon establishment of contact points at the neuron-glia interface, a signaling cascade involving tau and Fyn kinase is activated. That signaling pathway culminates into the rearrangement of the cell cytoskeleton that leads MBP mRNA to myelination sites and promotes the growth of oligodendrocyte processes.
